bisphenol A
Oikopleura dioica, Comparative Toxicogenomics Database, MeSH C006780

Bisphenol A results in increased expression of mRNA:
- ABCB9, ACP5, ARSA, CLTB, CTSF, LIG1, MCM2, MCM4, MCM6, NPC2, PCNA, RFC1, RPA1 (PMID 39208629)

Bisphenol A affects the expression of mRNA:
- DNA2, MCM3, MCM5, MCM7 (PMID 39208629)

Bisphenol A results in decreased expression of mRNA:
- POLA2, RNASEH2A (PMID 39208629)

Effects on cell and tissue processes:
- bisphenol A results in decreased female gonad development, in Gonads (PMID 39208629)
- [bisphenol A results in decreased female gonad development] which results in decreased oviposition, in Gonads (PMID 39208629)
- bisphenol A results in decreased growth, in Body Regions (PMID 39208629)
- bisphenol A results in decreased male gonad development, in Testis (PMID 39208629)
